Text mining of the figure suggests these Homo sapiens genes: BRCA1, SLX4, RAD51C

Caption: Fanconi anemia (FA) proteins implicated in interstrand cross-link (ICL) repair. Cartoon schematic of the FA proteins implicated in the ICL repair pathway. The integrity of the core complex is required for FANCD2/FANCI monoubiquitination, a key activation step of the FA pathway. ERCC1-XPF is the nuclease implicated in ICL processing. FANCJ and certain other FA proteins are not required for FANCD2/FANCI monoubiquitination, and are therefore implicated in downstream events of the FA pathway, such as homologous recombination (HR) repair of the processed ICL.
Paper: Molecular and cellular functions of the FANCJ DNA helicase defective in cancer and in Fanconi anemia. Robert M. Brosh, et al. Front Genet. 2014;5:372. PMC4204437, FIGURE 1
Pathway figure: Fanconi anemia (FA) proteins implicated in interstrand cross-link (ICL) repair
